RHEA:15377: autoinducer-2 kinase

Enzyme classification: EC 2.7.1.189, autoinducer-2 kinase
Equation: (S)-4,5-dihydroxypentane-2,3-dione + ATP = (2S)-2-hydroxy-3,4-dioxopentyl phosphate + ADP + H(+)
Left side:
- (S)-4,5-dihydroxypentane-2,3-dione: CHEBI:29484; formula C5H8O4, charge 0; SMILES CC(=O)C(=O)[C@@H](O)CO
- ATP [ATP(4−)]: CHEBI:30616; formula C10H12N5O13P3, charge -4; SMILES Nc1ncnc2c1ncn2[C@@H]1O[C@H](COP(=O)([O-])OP(=O)([O-])OP(=O)([O-])[O-])[C@@H](O)[C@H]1O
Right side:
- (2S)-2-hydroxy-3,4-dioxopentyl phosphate [(2S)-2-hydroxy-3,4-diketopentyl phosphate(2−)]: CHEBI:71677; formula C5H7O7P, charge -2; SMILES CC(=O)C(=O)[C@@H](O)COP(=O)([O-])[O-]
- ADP [ADP(3−)]: CHEBI:456216; formula C10H12N5O10P2, charge -3; SMILES Nc1ncnc2c1ncn2[C@@H]1O[C@H](COP(=O)([O-])OP(=O)([O-])[O-])[C@@H](O)[C@H]1O
- H(+) [hydron]: CHEBI:15378; formula H, charge 1; SMILES [H+]
Reaction SMILES (left to right): CC(=O)C(=O)[C@@H](O)CO.NC1=NC=NC2=C1N=CN2[C@@H]1O[C@H](COP(=O)([O-])OP(=O)([O-])OP(=O)([O-])[O-])[C@@H](O)[C@H]1O>>CC(=O)C(=O)[C@@H](O)COP(=O)([O-])[O-].NC1=NC=NC2=C1N=CN2[C@@H]1O[C@H](COP(=O)([O-])OP(=O)([O-])[O-])[C@@H](O)[C@H]1O.[H+]
Status: approved, chemically balanced.
Gene Ontology function: GO:0071518 autoinducer-2 kinase activity
Cross-references: EcoCyc RXN0-5461; MetaCyc RXN0-5461; KEGG R11183

Enzymes curated in Swiss-Prot (25 proteins, 25 organisms):
- Salmonella typhimurium (strain LT2 / SGSC1412 / ATCC 700720): lsrK, Autoinducer-2 kinase (Q8ZKQ6; experimental; PMID:17274596, PMID:23672516)
- Enterobacter sp. (strain 638): lsrK, Autoinducer-2 kinase (A4WER6; by sequence model)
- Escherichia coli (strain ATCC 8739 / DSM 1576 / NBRC 3972 / NCIMB 8545 / WDCM 00012 / Crooks): lsrK, Autoinducer-2 kinase (B1IRU9; by sequence model)
- Escherichia coli (strain K12 / DH10B): lsrK, Autoinducer-2 kinase (B1XE99; by sequence model)
- Escherichia coli (strain K12): lsrK, Autoinducer-2 kinase (P77432; by sequence model)
- Escherichia coli (strain SMS-3-5 / SECEC): lsrK, Autoinducer-2 kinase (B1LFA4; by sequence model)
- Escherichia coli O139:H28 (strain E24377A / ETEC): lsrK, Autoinducer-2 kinase (A7ZLW9; by sequence model)
- Escherichia coli O157:H7: lsrK, Autoinducer-2 kinase (Q8XAY5; by sequence model)
- Escherichia coli O9:H4 (strain HS): lsrK, Autoinducer-2 kinase (A8A064; by sequence model)
- Klebsiella pneumoniae subsp. pneumoniae (strain ATCC 700721 / MGH 78578): lsrK, Autoinducer-2 kinase (A6TEC0; by sequence model)
- Photorhabdus laumondii subsp. laumondii (strain DSM 15139 / CIP 105565 / TT01) (Photorhabdus luminescens subsp. laumondii): lsrK, Autoinducer-2 kinase (Q7N2E1; by sequence model)
- Salmonella choleraesuis (strain SC-B67): lsrK, Autoinducer-2 kinase (Q57HE4; by sequence model)
- Salmonella paratyphi A (strain ATCC 9150 / SARB42): lsrK, Autoinducer-2 kinase (Q5PJE9; by sequence model)
- Salmonella paratyphi B (strain ATCC BAA-1250 / SPB7): lsrK, Autoinducer-2 kinase (A9MZF8; by sequence model)
- Salmonella typhi: lsrK, Autoinducer-2 kinase (Q8Z2X3; by sequence model)
- Yersinia enterocolitica serotype O:8 / biotype 1B (strain NCTC 13174 / 8081): lsrK, Autoinducer-2 kinase (A1JJ57; by sequence model)
- Yersinia pestis: lsrK, Autoinducer-2 kinase (Q0WJP7; by sequence model)
- Yersinia pestis (strain Pestoides F): lsrK, Autoinducer-2 kinase (A4TQL2; by sequence model)
- Yersinia pestis bv. Antiqua (strain Angola): lsrK, Autoinducer-2 kinase (A9R072; by sequence model)
- Yersinia pestis bv. Antiqua (strain Antiqua): lsrK, Autoinducer-2 kinase (Q1C142; by sequence model)
- Yersinia pestis bv. Antiqua (strain Nepal516): lsrK, Autoinducer-2 kinase (Q1CN11; by sequence model)
- Yersinia pseudotuberculosis serotype I (strain IP32953): lsrK, Autoinducer-2 kinase (Q66EY7; by sequence model)
- Yersinia pseudotuberculosis serotype IB (strain PB1/+): lsrK, Autoinducer-2 kinase (B2K3G3; by sequence model)
- Yersinia pseudotuberculosis serotype O:1b (strain IP 31758): lsrK, Autoinducer-2 kinase (A7FMJ5; by sequence model)
- Yersinia pseudotuberculosis serotype O:3 (strain YPIII): lsrK, Autoinducer-2 kinase (B1JLP8; by sequence model)

Literature: PMID:23672516, PMID:20025244, PMID:17274596
